Automatic matches of the figure's words to Homo sapiens gene names (unchecked): TXNIP, NLRP3, SIRT3, PINK1, MTOR, TSC2, CS, REL
Automatic matches of the figure's words to Mus musculus gene names (unchecked): sy, Txnip, Nlrp3, Sirt3, Pink1, Mtor, Tsc2, Cs, Rel

Caption: The diagram shows the AMPK–SIRT signaling pathways related to OA pathogenesis and the potential treatment options for OA targeting at mitochondrial pathways. The outer circle is the cell membrane, and the inner circle is the mitochondrial outer membrane. The red, green, yellow, and orange blocks represent the regulatory molecules and the purple blocks represent the final metabolic responses in the AMPK–SIRT signaling pathways. The light-red blocks represent potential treatment drugs. The blue arrow means activation, and the red arrow means inhibition in the signaling pathways. The activation of AMPK–SIRT1/SIRT3–PCG–1α/FoxO3A, AMPK–SIRT3–OGG1, AMPK–PINK1/Parkin, and AMPK-ULK1/mTOR could reduce oxidative stress, promote mitochondrial biogenesis, reduce apoptosis, enhance autophagy/mitophagy, and inhibit inflammatory responses. In addition, the targeting metabolic pathways of potential treatment options—DADS, Taurine, Quercetin, Melatonin, LRWXG, CS, Rg1, DHM, Puerarin, Zinc, 17β-E2, Trelagliptin, Etomidate, SY, EGCG, Resveratrol, Procyanidins, Butein, and Mangiferin—are shown above. The green arrows indicate the metabolic effects of these potential treatment drugs.
Paper: The Role of Mitochondrial Metabolism, AMPK-SIRT Mediated Pathway, LncRNA and MicroRNA in Osteoarthritis. Hao-Yu Liu, et al. Biomedicines. 2022 Jul;10(7):1477. PMC9312479, F1
Pathway figure: Mitochondrial Metabolism, AMPK-SIRT Mediated Pathway, LncRNA and MicroRNA in Osteoarthritis
